Causal activity model. Organism: Mus musculus.

1. activity of Morc1 [PMID 26275923]
   occurs in: nucleus [PMID 10369865]
   part of: negative regulation of gene expression [PMID 26275923]
   is causally upstream of or within behavioral fear response [PMID 26275923]

2. activity of Morc1 [PMID 10369865]
   occurs in: nucleus [PMID 10369865]; male germ cell [PMID 10369865]
   part of: spermatogenesis [PMID 10369865]

3. negative regulation of gene expression
   negatively regulates (-) step 4 (gene expression) [PMID 26275923]

4. gene expression
   input: Bdnf [PMID 26275923]
   is causally upstream of step 5 (Bdnf neurotrophin TRKB receptor binding) [PMID 26275923]

5. neurotrophin TRKB receptor binding, enabled by Bdnf [PMID 1649702]
   occurs in: hippocampus [PMID 26275923]

Gene products: Bdnf, Morc1

Model: Morc1-mouse-depression